Organism: Homo sapiens
Category: Drug Action

Compounds and other labels in the diagram
Ciclesonide

Pathway: Ciclesonide Drug Metabolism Action Pathway (PW145419)